Proposed model for the NOTCH-ROCK pathway and its biological significance
Noncanonical NOTCH Signaling Limits Self-Renewal of Human Epithelial and Induced Pluripotent Stem Cells through ROCK Activation. Takashi Yugawa, et al. Mol Cell Biol. 2013 Nov;33(22):4434-4447. PMC3838179, F11

Proposed model for the NOTCH-ROCK pathway and its biological significance. NOTCH1 can be activated by dissociation of cells with EDTA as well as physiological ligand binding. The cytoplasmic form of NOTCH1, independent of its transcriptional activity, triggers caspase-mediated cleavage (activation) of ROCK1 by an as-yet-unknown mechanism. ROCK1 activation drives actomyocin reorganization through MYPT phosphorylation which results in cell differentiation or loss of stemness. The ROCK inhibitor Y-27632 blocks this pathway so as to inhibit differentiation of keratinocytes and maintain stemness of hiPSCs, as shown in this study.

Candidate Homo sapiens genes, from OCR of the figure and alias matching: NOTCH1, ROCK1, RHO
